Organism: Psychrobacter cryohalolentis (strain ATCC BAA-1226 / DSM 17306 / VKM B-2378 / K5)

Member: Anhydro-N-acetylmuramic acid kinase, gene anmK (Pcryo_2270), UniProt Q1Q8F6, EC 2.7.1.170
  1,6-anhydro-N-acetyl-beta-muramate + ATP + H2O = N-acetyl-D-muramate 6-phosphate + ADP + H(+) [RHEA:24952]
  Evidence for the pathway: by sequence model

Pathway: 1,6-anhydro-N-acetylmuramate degradation (amino-sugar metabolism) in Psychrobacter cryohalolentis (strain ATCC BAA-1226 / DSM 17306 / VKM B-2378 / K5).
